CYP1A1: pathway-derived functional interactions
Reactome functional interaction network. Organism: Homo sapiens.

CYP1A1 is acted on by [activation] AHR.
CYP1A1 is acted on by [expression control] PPARA, SP1, SP3, USF1.
CYP1A1 is functionally linked, without direction, to [activation, inhibition] ARNT, ARNT2.
CYP1A1 is inhibited by (-) [inhibition] AHRR.